Organism: Homo sapiens
Category: Metabolite Pathway / Metabolic

## Summary
Chlormezanone is a drug that is not metabolized by the human body as determined by current research and biotransformer analysis. Chlormezanone passes through the liver and is then excreted from the body mainly through the kidney.

## Proteins
Solute carrier organic anion transporter family member 1B1 (SLCO1B1, Q9Y6L6)

## Compounds and other labels in the diagram
Chlormezanone; Liver

## References
PMID 29126136, PMID 10358072, PMID 10601278, PMID 10644574

Pathway: Chlormezanone Drug Metabolism (SMP0130852, PW132520)